SufR regulon
Herpetosiphon aurantiacus ATCC 23779, RegPrecise 3

Biological process: Iron-sulfur cluster biogenesis
Effector: Iron-sulfur cluster redox state
Regulator family: [Other]
Regulator locus tag: Haur_0414
Regulog: SufR - Chloroflexia
Regulator type: Transcription factor
Regulation mode: repressor
Size: 8 genes in 1 operons
Method: comparative genomics reconstruction; positions are relative to the first gene's start codon

Regulated operons:
Operon sufR-sufC-sufD-Haur_0411-Haur_0410-sufS-sufE2-sufB
  Site: ATTTTATTGACAGAAAATG at -87 (score 5.8)
  sufR (Haur_0414): Iron-sulfur cluster regulator SufR
  sufC (Haur_0413): Iron-sulfur cluster assembly ATPase protein SufC
  sufD (Haur_0412): Iron-sulfur cluster assembly protein SufD
  Haur_0411: NADH:ubiquinone oxidoreductase subunit 5 (chain L)/Multisubunit Na+/H+ antiporter, MnhA subunit
  Haur_0410: hypothetical protein
  sufS (Haur_0409): Cysteine desulfurase (EC 2.8.1.7), SufS subfamily
  sufE2 (Haur_0408): Putative iron-sulfur cluster assembly scaffold protein for SUF system, SufE2
  sufB (Haur_0407): Iron-sulfur cluster assembly protein SufB
